Organism: Pseudomonas aeruginosa PAO1
General function: Involved in GMP synthase (glutamine-hydrolyzing) activity
Specific function: Catalyzes the synthesis of GMP from XMP

## Reactions
6-Thioxanthine 5'-monophosphate + Adenosine triphosphate + L-Glutamine + Water <=> 6-Thioguanosine monophosphate + Adenosine monophosphate + Pyrophosphate + L-Glutamate

## Metabolites
Adenosine monophosphate; Adenosine triphosphate; Ammonia; Guanosine monophosphate; Hydrogen ion; L-Glutamate; L-Glutamine; Pyrophosphate; Water; Xanthylic acid

## Gene Ontology
Function: adenyl nucleotide binding; adenyl ribonucleotide binding; ATP binding; binding; carbon-nitrogen ligase activity, with glutamine as amido-N-donor; catalytic activity; GMP synthase (glutamine-hydrolyzing) activity; ligase activity; ligase activity, forming carbon-nitrogen bonds; nucleoside binding; purine nucleoside binding
Process: biosynthetic process; cellular amino acid and derivative metabolic process; cellular amino acid metabolic process; cellular metabolic process; cellular nitrogen compound metabolic process; glutamine family amino acid metabolic process; glutamine metabolic process; GMP biosynthetic process; metabolic process; nitrogen compound metabolic process; nucleobase, nucleoside and nucleotide metabolic process; nucleobase, nucleoside, nucleotide and nucleic acid metabolic process; nucleoside phosphate metabolic process; nucleotide metabolic process; purine nucleoside monophosphate biosynthetic process; purine nucleotide biosynthetic process; purine nucleotide metabolic process; purine ribonucleoside monophosphate biosynthetic process

Protein: GMP synthase [glutamine-hydrolyzing] (guaA, PA3769); also called GMP synthetase, GMPS, Glutamine amidotransferase